Model for the regulation of Yox1 by the Rad3 DNA replication checkpoint
A homeodomain transcription factor regulates the DNA replication checkpoint in yeast. Frances S Purtill, et al. Cell Cycle. 2011 Feb 15;10(4):664-670. PMC3174001, F6

Model for the regulation of Yox1 by the Rad3 DNA replication checkpoint. During the cell division cycle Yox1 functions as a repressor of MBF-dependent gene expression. However, Yox1 is also regulated by the Rad3 cell cycle checkpoint in response to incomplete DNA replication. In the model activation of the Rad3 checkpoint pathway stimulates Rad3/Cds1-dependent phosphorylation of Yox1, inhibiting its repressor function, which leads to derepression of MBF-dependent gene expression.

Possible Homo sapiens genes, matched automatically to the figure's text: CDS1
